3-(3-bromothiophen-2-yl)-8-methyl-8-azabicyclo(3.2.1)oct-2-ene
Mus musculus, Comparative Toxicogenomics Database, MeSH C579339

Effects on cell and tissue processes:
- 3-(3-bromothiophen-2-yl)-8-methyl-8-azabicyclo(3.2.1)oct-2-ene inhibits the reaction [Morphine results in decreased intestinal motility], in Feces (PMID 27068812)
- 3-(3-bromothiophen-2-yl)-8-methyl-8-azabicyclo(3.2.1)oct-2-ene results in decreased intestinal motility, in Feces (PMID 27068812)
